Formetanate: biotransformation pathway (enviPath, EAWAG-SOIL)

The degradation of Formetanate in soil proceeds via two routes. The first pathway leads to the formation of N’- (3-hydroxyphenyl)-N’N-dimethylformamidine (up to 2.3 %) through the hydrolysis of the carbamate group. The other pathway leads to the formation of 3-Formamidophenyl methylcarbamate (up to 6.3 %) through the hydrolysis of the amidine group. In a next step, these products are hydrolysed to yield 3-Hydroxyformanilide (up to 2.0 %). Another possible degradation step of 3-Formamidophenyl methylcarbamate leads to the formation of 3-Aminophenyl methylcarbamate (up to 8.9 %). The latter and 3’-Hydroxyformanilide are further degraded to 3- Aminophenol (up to 0.2 %). Ring cleavage through oxidative reactions leads to the final degradation product CO2, which reached levels up to 13.7 % of applied radioactivity after 49 days. Formation of non-extractable residues is another important transformation step in soil. This fraction accounted for more than 70 % of applied radioactivity after 49 days of incubation. The DT50 and DT90 values of Formetanate and its principal soil metabolites under aerobic conditions were re-calculated using the computer program ModelMaker Version 4.0 assuming simple first order kinetics. The recalculated DT50 values are 8.8 days for Formetanate, 2.2 d for N’-(3- hydroxyphenyl)-N’N-dimethylformamidine, 0.9 d for 3-Formamidophenyl methylcarbamate, 2.8 d for 3- Aminophenyl methylcarbamate and 0.8 d for 3’-Hydroxyformanilide. The respective DT90 values are 29.2 days for Formetanate, 7.3 d for N’-(3-hydroxyphenyl)-N’N-dimethylformamidine, 3.1 d for 3-Formamidophenyl methylcarbamate, 9.3 d for 3-Aminophenyl methylcarbamate and 2.5 d for 3’-Hydroxyformanilide, respectively.